GMP biosynthesis in Streptococcus agalactiae serotype V (strain ATCC BAA-611 / 2603 V/R)

Class: Purine metabolism

Sub-pathway: GMP from XMP (L-Gln route)
Step 1 of 1: GMP synthase [glutamine-hydrolyzing], gene guaA (SAG0967), UniProt Q8DZX7, EC 6.3.5.2
  XMP + L-glutamine + ATP + H2O = GMP + L-glutamate + AMP + diphosphate + 2 H(+) [RHEA:11680]
  Function: Catalyzes the synthesis of GMP from XMP.
  Evidence for the pathway: by sequence model
